Effect of dietary soybean oil inclusion on liver-related transcription factors in a pig model for metabolic diseases
Effect of dietary soybean oil inclusion on liver-related transcription factors in a pig model for metabolic diseases. Simara Larissa Fanalli, et al. Sci Rep. 2022;12:10318. PMC9209463, F3

Development role of interleukin-8 (IL-8) in angiogenesis pathway map. Image created by MetaCore (Clarivate Analytics) [https://portal.genego.com/]. Activation is indicated by green arrows, inhibition is indicated by red arrows, and unspecific relationship is indicated by gray arrows. The SREBP2 precursor is highlighted with a black circle. Nodes represent GeneGo Network objects (genes or gene complexes). For more information, see https://portal.genego.com/legends/MetaCoreQuickReferenceGuide.pdf.

Candidate Homo sapiens genes, from OCR of the figure and alias matching: FASN, CAT, STAT3, SCAP, JAK2, CARD11, RHOA, VEGFA, RHO, RAC1, HBEGF, EGFR, PDPK1, CDH5
Candidate Mus musculus genes, from OCR of the figure and alias matching: Ie, Fasn, Cat, Stat3, Scap, Jak2, Card11, Rhoa, Far, Vegfa, Rho, Rac1, Src, Hbegf, Das, Egfr, Pdpk1, Cdh5
